Organism: Homo sapiens
Source: DisGeNet, disease

Members (4):
CSF3, IFNA2, NBN, XRCC1

Category: Stomatitis